8 reactions in ModelSEED biochemistry, ordered through shared intermediates.

1. diphosphate phosphohydrolase (rxn00001): H2O + PPi => 2 Phosphate + H+. EC 3.6.1.1; dG'0 -3.5 +/- 0.9 kcal/mol (openTECR)
2. AMP:diphosphate phospho-D-ribosyltransferase (rxn00139): PPi + AMP <=> PRPP + Adenine. EC 2.4.2.7, 2.4.2.8; dG'0 3.4 +/- 0.7 kcal/mol (openTECR)
3. ATP:ribose-1,5-bisphosphate phosphotransferase (rxn04651): ATP + Ribose 1,5-bisphosphate <=> ADP + PRPP. EC 2.7.4.23; dG'0 3.7 +/- 0.7 kcal/mol (eQuilibrator)
4. unnamed reaction (rxn43922): Acetyl-CoA + AMPA => CoA + (acetamidomethyl)phosphonate
5. unnamed reaction (rxn44549): ATP + (acetamidomethyl)phosphonate => Adenine + 5-triphospho-alpha-D-ribosyl-1-(2-N-acetamidomethylphosphonate). EC 2.7.8.37
6. unnamed reaction (rxn41248): H2O + 5-triphospho-alpha-D-ribosyl-1-(2-N-acetamidomethylphosphonate) => PPi + H+ + 1-(2-N-acetamidomethylphosphonato) 5-phospho-alpha-D-ribose. EC 3.6.1.63; dG'0 -9.5 +/- 1.6 kcal/mol (dGPredictor)
7. unnamed reaction (rxn47555): S-Adenosyl-L-methionine + Donor-H2 + 1-(2-N-acetamidomethylphosphonato) 5-phospho-alpha-D-ribose <=> L-Methionine + H+ + 5'-Deoxyadenosine + Acceptor + 5-phospho-alpha-D-ribosyl 1,2-cyclic phosphate + N-methylacetamide
8. RXN0-6710.c (rxn26447): H2O + 5-phospho-alpha-D-ribosyl 1,2-cyclic phosphate => H+ + Ribose 1,5-bisphosphate. EC 3.1.4.55

The MetaCyc pathway above is (aminomethyl)phosphonate degradation.
Classes: Phosphorus Compound Metabolism; Inorganic Nutrient Metabolism; Degradation/Utilization/Assimilation